SynGO synapse annotation of Nrxn3
Organism: Mus musculus
Type: Gene Ontology causal activity model
Rationale: Studying excitatory hippocampal synapses, Fig. 2 shows that mEPSC amplitude is reduced upon neurexin-3ab deletion in neurons cultured from the hippocampus. Using cultured KO neurons, Fig. 3 shows that presynaptic neurexin-3ab deletion caused a selective trans-synaptic downregulation of postsynaptic AMPA-type glutamate receptors. Fig. 5 supports that presynaptic deletion of neurexin-3ab in vivo at CA1-subiculum synapses impairs postsynaptic AMPAR-mediated responses. No change in presynaptic release was observed.. Experimental description: Conditional KO mice were studied

Annotated activities:
1. activity of Nrxn3 [cell-based assay, confocal microscopy, electrophysiology assay, knockout: PMID 26030848]
   part of: regulation of postsynaptic membrane neurotransmitter receptor levels (occurs in glutamatergic synapse (part of hippocampal formation)) [PMID 26030848]

Gene products: Nrxn3